Diazepam
Mus musculus, Comparative Toxicogenomics Database, MeSH D003975

Diazepam results in increased expression of protein:
- Cyp2b10 (PMID 16684660)
- Nos2 (PMID 18585439)

Diazepam results in increased activity of protein:
- Mapk1, Mapk3 (PMID 18585439)

Diazepam results in increased expression of protein modified form:
- Creb1 (PMID 18585439)

Interactions in context:
- Diazepam inhibits the reaction [Pentylenetetrazole results in decreased expression of BDNF protein] (PMID 32450180)
- Diazepam inhibits the reaction [Pentylenetetrazole results in decreased activity of CAT protein] (PMID 32450180)
- CNR1 protein affects the susceptibility to Diazepam (PMID 17442049)
- Plant Extracts inhibits the reaction [Diazepam results in increased expression of CREB1 protein modified form] (PMID 18585439)
- Diazepam inhibits the reaction [Pentylenetetrazole results in increased expression of FOS mRNA] (PMID 3037702)
- Diazepam promotes the reaction [gamma-Aminobutyric Acid results in increased activity of [GABRA1 protein binds to GABRB1 protein binds to GABRG2 protein]] (PMID 1712603)
- GABRA2 protein affects the susceptibility to Diazepam (PMID 18313124)
- GABRA2 protein results in increased susceptibility to Diazepam (PMID 16284244, 21632935)
- GABRA6 gene results in decreased susceptibility to Diazepam (PMID 9987027)
- GABRA6 protein results in decreased susceptibility to Diazepam (PMID 9281599)
- GABRG2 protein mutant form binds to Diazepam (PMID 10880692)
- GRIN2A protein affects the susceptibility to Diazepam (PMID 15731593)
- Diazepam inhibits the reaction [Pentylenetetrazole results in decreased expression of HMOX1 protein] (PMID 32450180)
- Plant Extracts inhibits the reaction [Diazepam results in increased activity of MAPK1 protein] (PMID 18585439)
- Plant Extracts inhibits the reaction [Diazepam results in increased activity of MAPK3 protein] (PMID 18585439)
- Plant Extracts inhibits the reaction [Diazepam results in increased expression of NOS2 protein] (PMID 18585439)
- SLC12A5 protein results in increased susceptibility to Diazepam (PMID 16936706)
- TSPO protein affects the susceptibility to Diazepam (PMID 19782064)
- Diazepam inhibits the reaction [Pentylenetetrazole results in increased expression of VEGFA protein] (PMID 32450180)

Effects on cell and tissue processes:
- Diazepam promotes the reaction [Dizocilpine Maleate results in increased apoptotic process], in Cerebellum (PMID 19056468)
- Diazepam results in increased apoptotic process, in Cerebellum (PMID 19056468)
- [Diazepam co-treated with 1-(1-methanesulfonylpiperidin-4-yl)-3-(4-trifluoromethoxyphenyl)urea] promotes the reaction [tetramethylenedisulfotetramine results in increased cell population proliferation], in Hippocampus, Astrocytes (PMID 25448683)
- Diazepam results in increased cell population proliferation, in Tumor Cells, Cultured (PMID 19782064)
- Diazepam results in increased cell population proliferation (PMID 19782064)
- TSPO protein affects the reaction [Diazepam results in increased cell population proliferation] (PMID 19782064)
- Diazepam inhibits the reaction [Pentylenetetrazole results in increased cellular response to DNA damage stimulus], in Hippocampus, Neurons (PMID 32450180)
- Diazepam inhibits the reaction [Pentylenetetrazole results in increased cellular response to DNA damage stimulus], in Prefrontal Cortex, Neurons (PMID 32450180)
- Diazepam inhibits the reaction [Pentylenetetrazole results in increased cellular response to DNA damage stimulus], in Thalamus, Neurons (PMID 32450180)
- Diazepam inhibits the reaction [[Pentylenetetrazole affects establishment of blood-brain barrier] which results in increased uptake of Evans Blue], in Brain (PMID 32450180)
- Diazepam results in increased exploration behavior (PMID 31075342)
- Flumazenil inhibits the reaction [Diazepam results in increased exploration behavior] (PMID 31075342)
- Diazepam results in increased grooming behavior (PMID 31075342)
- Flumazenil inhibits the reaction [Diazepam results in increased grooming behavior] (PMID 31075342)
- Diazepam inhibits the reaction [[Pentylenetetrazole affects lipid catabolic process] which results in increased abundance of Malondialdehyde], in Prefrontal Cortex (PMID 32450180)
- Diazepam inhibits the reaction [[Pentylenetetrazole affects lipid catabolic process] which results in increased abundance of Malondialdehyde], in Hippocampus (PMID 32450180)
- Diazepam inhibits the reaction [[Pentylenetetrazole affects lipid catabolic process] which results in increased abundance of Malondialdehyde], in Thalamus (PMID 32450180)
- Diazepam results in decreased lipid catabolic process, in Hippocampus (PMID 29572072)
- Diazepam results in decreased locomotion involved in locomotory behavior (PMID 28733205)
- Diazepam inhibits the reaction [Potassium Chloride results in increased membrane depolarization], in Cerebral Cortex, Synaptosomes (PMID 28733205)
- Flumazenil inhibits the reaction [Diazepam inhibits the reaction [Potassium Chloride results in increased membrane depolarization]], in Cerebral Cortex, Synaptosomes (PMID 28733205)
- Chlorides affects the reaction [Diazepam results in increased membrane hyperpolarization], in Synaptosomes (PMID 31075342)
- Diazepam promotes the reaction [gamma-Aminobutyric Acid results in increased membrane hyperpolarization], in Cerebral Cortex, Synaptosomes (PMID 28733205)
- Diazepam results in increased membrane hyperpolarization, in Cerebral Cortex, Synaptosomes (PMID 28733205)
- Diazepam results in increased membrane hyperpolarization, in Synaptosomes (PMID 31075342)
- [Diazepam co-treated with 1-(1-methanesulfonylpiperidin-4-yl)-3-(4-trifluoromethoxyphenyl)urea] inhibits the reaction [tetramethylenedisulfotetramine results in increased microglial cell activation], in Hippocampus, Microglia (PMID 25448683)
- Diazepam inhibits the reaction [decamethrin results in increased monoatomic ion transport], in Nervous System, Cell Line, Tumor (PMID 2167745)
- 5,7-dihydroxy-6-methoxy-2-phenylchromen-4-one inhibits the reaction [Diazepam results in decreased neuromuscular process controlling balance] (PMID 12818372)
- Diazepam results in decreased neuromuscular process controlling balance (PMID 12818372)
- Diazepam inhibits the reaction [[Pentylenetetrazole affects nitric oxide metabolic process] which results in increased abundance of Nitric Oxide], in Prefrontal Cortex (PMID 32450180)
- Diazepam inhibits the reaction [[Pentylenetetrazole affects nitric oxide metabolic process] which results in increased abundance of Nitric Oxide], in Hippocampus (PMID 32450180)
- Diazepam inhibits the reaction [[Pentylenetetrazole affects nitric oxide metabolic process] which results in increased abundance of Nitric Oxide], in Thalamus (PMID 32450180)
- Diazepam inhibits the reaction [Pentylenetetrazole affects protein folding], in Brain (PMID 32450180)
- 5,7-dihydroxy-6-methoxy-2-phenylchromen-4-one inhibits the reaction [Diazepam results in increased relaxation of muscle], in Muscles (PMID 12818372)
- Diazepam results in increased relaxation of muscle, in Muscles (PMID 12818372)
